Regulated operon: ung
Organism: Bacillus subtilis 168
Source: DBTBS 4.1

Genes
Genes Synonyms Direction Genome position Function COG ID
ung ywdG - 3897685..3898362 COG0692L

Operon evidence: Genome analysis; downstream gene is on the opposite strand
Reference: Presecan E, et al. (1997)

Promoters

No Data

Terminator

Terminator sequence Absolute position Position from stop codon Free energy [kcal/mol] Downstream of
AAAAAGCGCAGGTGATCTGCGCTTTTTTATTTGAGTA
     >>>>>>>   <<<<<<<
3897665..3897681
4..20
-11.8
ung
